Receptor: IL27RA+IL6ST
Organism: Homo sapiens

Ligands in cell-cell communication lists:
1. EBI3+IL27: listed by CellChatDB (via LIANA), CellPhoneDB (via LIANA), CellPhoneDB v5, ICELLNET (via LIANA), ICELLNET v2, LIANA consensus, OmniPath ligrecextra; Signaling by Interleukin; ligand-receptor; Cytokine: type 1; PMID 14764690, 9143707, 25861977
2. EBI3 (Interleukin-27 subunit beta): listed by Cellinker (via LIANA)
3. IL27+EBI3: listed by CellChatDB v2; IL12 signalling; secreted signaling; PMID 25861977